L-gamma-glutamyl phosphate(2-) (Homo sapiens): relations recorded in HumanCyc
The pairs below are inferred automatically from reactions and complexes. Any citations are for those, not for the pair itself.

L-gamma-glutamyl phosphate(2-) is used to produce 5-oxo-L-prolinate.